Regulator: ROS
Type: stimulus
Organism: Homo sapiens
Identifier: SIGNOR-ST2

Targets:
ROS (stimulus) increases the expression of ARNT (indirect). PMID 22387692
ROS (stimulus) up-regulates ATF4 (indirect). PMID 19439225
ROS (stimulus) up-regulates ATM (indirect). PMID 26344566
ROS (stimulus) up-regulates Demyelination (phenotype) (indirect). PMID 32454942
ROS (stimulus) increases the expression of FOXL2 (indirect). PMID 19010791
ROS (stimulus) up-regulates GSTA4 (indirect). PMID 12646569
ROS (stimulus) up-regulates Lipid peroxidation (phenotype). PMID 37834426
ROS (stimulus) up-regulates MAP3K5 (indirect). PMID 11266364
ROS (stimulus) up-regulates NFE2L2 (indirect). PMID 22789539
ROS (stimulus) up-regulates the activity of NLRP3 (indirect). PMID 28531279
ROS (stimulus) up-regulates Oxidative_stress (phenotype) (indirect). PMID 22301329
ROS (stimulus) increases the expression of PAX2 (indirect). PMID 16985513
ROS (stimulus) up-regulates PPARGC1A (indirect). PMID 18074631
ROS (stimulus) up-regulates the quantity of SNCA (indirect). PMID 16000336